FTH1 (Homo sapiens): relations recorded in Comparative Toxicogenomics Database
This database curates links between chemicals and genes. Its gene-to-gene pairs are inferred by rule, often only because both genes are linked to the same chemical, so the cited papers may not show a direct effect.

FTH1 catalyses a step that precedes the step catalysed by IL1B [PMID 18931039].
FTH1 changes the state of APP [PMID 15993987]; ATP5PF [PMID 15949477, 18931039]; BCL2 [PMID 17136320, 18931039]; BID [PMID 18931039, 19464277, 23660334]; CASP3 [PMID 18931039, 19464277, 23660334, 26884717, 27916511, 31678598]; EGLN1 [PMID 16649251]; FEN1 [PMID 20622253]; FTL [PMID 12644586]; FTMT [PMID 12644586]; FXN [PMID 16911956]; HBA1; HBA2; HDAC8 [PMID 16681389]; IFNG [PMID 15799959]; IL2 [PMID 18931039, 22429591]; MMP2 [PMID 11929863, 17561096, 18931039]; NEIL1 [PMID 20622253]; NEIL2 [PMID 20622253]; PARP1 [PMID 18931039, 24100277, 31678598]; POLB [PMID 20622253]; PRNP [PMID 18931039, 19697239]; PTK2 [PMID 16124896, 17888894, 18931039, 19464277, 22440610, 22710416 and 2 more]; SLC40A1 [PMID 20655381]; TF [PMID 2039817, 8782865, 11193083, 15214510, 16564538, 16631400 and 7 more]; TP53 [PMID 17136320, 18931039, 22886373].
FTH1 controls consumption of ethanol [PMID 18931039].
FTH1 controls production of FREE Fe; Iron; reactive oxygen species [PMID 18931039].
FTH1 has its expression controlled by ADIPOQ; CARM1 [PMID 23699174]; GSK3B [PMID 23829535]; MIR200B; NCOA4 [PMID 36843388]; NFE2L2 [PMID 23699174, 28289076, 28790194]; NOG [PMID 27188386]; PINK1 [PMID 35595033]; PPARA [PMID 19710929]; PRKD2 [PMID 37951334]; PRKN [PMID 35595033]; PRMT1 [PMID 23699174]; PTEN [PMID 23829535]; TGFB1.
FTH1 has its state changed by ABCC1 [PMID 12018890, 23052202, 26598702]; AQP9 [PMID 15336539, 16968895, 19100828, 23563754, 25953102, 26598702]; B2M [PMID 16841247, 17070541]; CP [PMID 17070541, 20801540]; CSF3 [PMID 22940758, 26598702]; FTL [PMID 16822677, 17070541]; FTMT [PMID 17070541, 21616139]; FXN [PMID 16120311, 17070541]; HAMP [PMID 16460831, 16648237, 17070541]; HFE [PMID 10085150, 12393473, 16823846, 16841247, 16877869, 17047092 and 3 more]; HMOX1 [PMID 15602829, 17070541, 19136476]; MT2A [PMID 17070541, 21328412]; NGB [PMID 17070541, 19154338]; SLC11A2 [PMID 12220667, 12388109, 16039939, 16841247, 17070541, 22666436 and 2 more]; SLC2A1 [PMID 17064664, 26598702]; SLC39A8 [PMID 17070541, 22898811]; SOD1 [PMID 16272461, 17070541]; SOD2 [PMID 17070541, 18760346]; TF [PMID 2308257, 8782865, 11335103, 16988841, 17070541]; TFRC [PMID 17070541, 17091493, 17101452, 24964743, 34648132]; TMPRSS6 [PMID 17070541, 19820698, 19820699]; TNF [PMID 16793930, 17070541].
FTH1 is affected by (+)-catechin [PMID 15465739]; 1,3-benzothiazole-2-thiol [PMID 24211530]; 1,3-dichloropropan-2-ol [PMID 35870111]; 1,4-phenylenediamine [PMID 16314067]; 1-chloro-2,4-dinitrobenzene [PMID 16314067]; 1-naphthyl isothiocyanate [PMID 27344345]; 17beta-estradiol [PMID 11179685]; 17beta-hydroxy-17-methylestra-4,9,11-trien-3-one [PMID 17152098]; 2,3,7,8-tetrachlorodibenzodioxine [PMID 11179685]; 2,4-D [PMID 15878651]; 2-hydroxyethyl methacrylate [PMID 30497689]; 2-tert-butylhydroquinone [PMID 23829535, 25003661]; 3-methyladenine [PMID 32687844]; 4,4'-sulfonyldiphenol [PMID 34186270]; 4-(N-nitrosomethylamino)-1-(3-pyridyl)butan-1-one [PMID 20146248]; 5-aza-2'-deoxycytidine [PMID 19194470]; 7beta-aminocephalosporanic acid [PMID 24211530]; Arsenic [PMID 32525701]; Arsenic Trioxide [PMID 14703492, 15725085, 19417148, 20458559, 25003661, 26598702 and 2 more]; Bisphenol B [PMID 34186270]; CD437 [PMID 12958071]; Copper [PMID 20971185, 24708542, 30911355]; Delta(9)-tetrahydrocannabinol [PMID 29691375, 32103029]; FR900359 [PMID 37730182]; FREE Fe [PMID 33285147].
FTH1 is affected by Flavonoids analog [PMID 15465739, 18035473]; Gold [PMID 29705079]; Iron [PMID 33285147]; LY294002 [PMID 23829535]; N(alpha)-methyl-L-tryptophan [PMID 31054353]; N-acetyl-L-cysteine [PMID 32687844]; N-benzyloxycarbonyl-L-leucyl-L-leucyl-L-leucinal [PMID 16707465]; N-methyl-4-phenylpyridinium [PMID 24810058]; N-methylnicotinate [PMID 29959986]; Resveratrol [PMID 23829535]; S-butyl-DL-homocysteine (S,R)-sulfoximine [PMID 16631525]; acetaldehyde [PMID 35595033]; acrolein [PMID 24211530, 32699268]; all-trans-retinoic acid [PMID 22154532, 33167477]; alpha phellandrene [PMID 25075043]; alpha-pinene [PMID 32699268]; ammonium hexachloroplatinate [PMID 24211530]; antimonite [PMID 32076005]; antimycin A [PMID 33512557]; arsenite(3-) [PMID 32076005]; artesunate [PMID 30551460]; astragaloside IV [PMID 33285147]; bafilomycin A1 [PMID 37951334]; benzo[a]pyrene [PMID 20146248, 27901495, 35412187]; beryllium sulfate [PMID 36843388].
FTH1 is affected by bisphenol A [PMID 25047013, 25181051, 29275510, 30903817, 32145629, 32156529 and 3 more]; bisphenol F [PMID 31601247]; cadmium atom [PMID 21120746, 29741670, 37270049, 37325564]; cadmium dichloride [PMID 25596134, 26525392]; cadmium sulfate [PMID 12064557, 14676411]; cannabidiol [PMID 31518892]; carbamazepine [PMID 25979313]; carcinogenic agent [PMID 22269147]; carmustine [PMID 15980968, 16631525]; cerium trichloride [PMID 28954213]; chelator [PMID 30911355]; chenodeoxycholic acid [PMID 33819548]; chloroacetaldehyde [PMID 25596134]; chloropicrin [PMID 24211530, 26352163]; chloroquine [PMID 30551460, 37951334]; chlorpromazine [PMID 27344345]; cinnamaldehyde [PMID 19524605, 24211530]; citraconic acid [PMID 28289076]; clodronic acid [PMID 25596134]; cobalt dichloride [PMID 19376846]; cyclosporin A [PMID 20106945, 25562108, 25596134]; cyfluthrin [PMID 31330490]; deferiprone [PMID 33285147]; deguelin [PMID 33512557]; deoxycholic acid [PMID 33819548].
FTH1 is affected by desferrioxamine B [PMID 32687844, 36843388]; diallyl trisulfide [PMID 16707465, 34995734]; dimethyl fumarate [PMID 28289076, 35870111]; dioxygen [PMID 25596134]; dipotassium bis[mu-tartrato(4-)]diantimonate(2-) trihydrate [PMID 28713220]; diuron [PMID 35967413]; dorsomorphin [PMID 27188386]; doxorubicin [PMID 16243910, 16770644, 18845130, 20980392, 29803840]; epichlorohydrin [PMID 24211530]; ethanol [PMID 34864093, 35412187, 35595033]; ethyl methanesulfonate [PMID 23649840]; fenpyroximate [PMID 33512557]; ferric ammonium citrate [PMID 32283200]; fulvestrant [PMID 31601247]; gamma-linolenic acid [PMID 20664735]; ginkgolide B [PMID 32976958]; glutathione [PMID 16631525]; glycochenodeoxycholic acid [PMID 33819548]; glycocholic acid [PMID 33819548]; glycodeoxycholic acid [PMID 33819548]; hemin [PMID 16568477, 17469137, 31054940]; hexadecanoic acid [PMID 32283200, 32976958]; hexamethylene diisocyanate [PMID 24211530]; hydralazine [PMID 17183730]; hydrogen sulfide [PMID 36843388].
FTH1 is affected by hydroquinone [PMID 15452088, 23738040]; indoline [PMID 35870111]; iron(III) citrate [PMID 29959986]; isoflavones [PMID 17374662]; ivermectin [PMID 32959892]; kojic acid [PMID 23738040]; lead(0) [PMID 28903495, 37386098]; mercury dibromide [PMID 26272509, 27188386]; methotrexate [PMID 21678067, 24449571]; methyl methanesulfonate [PMID 23649840]; methylmercury chloride [PMID 23179753, 26272509, 27188386, 28001369]; mutagen [PMID 22269147]; naphthoquinone [PMID 23811387]; nickel sulfate [PMID 16314067]; nicotinamide [PMID 23738040]; ochratoxin A [PMID 30559759, 32905824]; oleic acid [PMID 32976958]; ozone [PMID 24862973, 27206323, 32699268]; p-chloromercuribenzoic acid [PMID 26272509, 27188386]; paracetamol [PMID 21420995, 33819548]; pentaerythritol tetranitrate [PMID 17641250]; perfluorononanoic acid [PMID 32588087]; perfluorooctanoic acid [PMID 26879310]; phenylmercury acetate [PMID 26272509, 27188386]; picoxystrobin [PMID 33512557].
FTH1 is affected by pinosylvin [PMID 23333577]; pirinixic acid [PMID 19710929]; polymyxin B2 [PMID 37088170]; polyphenol [PMID 15465739]; potassium bromate [PMID 30559759]; potassium nitrate [PMID 15878651]; ribonucleotide; rotenone [PMID 18325346]; sarin [PMID 19522546]; silibinin [PMID 35595033]; sodium arsenate [PMID 12727804, 16882884]; sodium arsenite [PMID 20980392, 21281968, 22692362, 23699174, 24516582, 25493608 and 4 more]; succimer [PMID 26378955]; sulforaphane [PMID 26833863]; sulindac [PMID 11093808]; sunitinib [PMID 31533062]; tartrazine [PMID 33819548]; tebufenpyrad [PMID 33512557]; temozolomide [PMID 31758290]; thiazoles [PMID 35870111]; thifluzamide [PMID 33512557]; thiram [PMID 24211530]; toosendanin [PMID 36801351]; troglitazone [PMID 19140230]; tunicamycin [PMID 29453283].
FTH1 is affected by valproic acid [PMID 17183730, 23179753, 23527032, 25979313, 27188386, 28001369 and 1 more]; volatile organic compound [PMID 32699268]; wortmannin [PMID 23829535]; zoledronic acid [PMID 25596134].
FTH1 is in a complex with NFE2L2.